Caption: . Biosynthetic Pathway of the n-3 DPA-Derived SPMs PD1n-3 DPA (1) and PD2n-3 DPA (2).
Paper: The First Total Synthesis of the Lipid Mediator PD2n-3 DPA. Jørn Eivind Tungen, et al. J Nat Prod. 2020 Jul 24;83(7):2255-2260. PMC7467816, SF1
Pathway figure: First Total Synthesis of the Lipid Mediator PD2n-3 DPA
